MNXR136596: RNA biosynthesis

Reaction: 161 GMP (MNXM1101285) + 100 CMP (MNXM1103302) + 108 UMP (MNXM1104823) + 1200 ATP (MNXM3) + 131 AMP (MNXM728294) = 1200 ADP (MNXM40333) + 500 RNA (MNXM90337) + 1200 phosphate (MNXM9)
Not balanced or not checked.

The same reaction in each source database:
- ModelSEED rxn11297 (RNA biosynthesis; rll_487): 240 ATP + 26.2 AMP + 20 CMP + 21.6 UMP + 32.2 GMP = 240 ADP + 240 Phosphate + 100 RNA
